Regulated entity: SLC25A20
Type: protein
Organism: Homo sapiens
Identifier: O43772
Protein name: Mitochondrial carnitine/acylcarnitine carrier protein

Curated causal relations that act on it:
- PPARA (Peroxisome proliferator-activated receptor alpha) increases the expression of SLC25A20 by transcriptional regulation (indirect).
  Evidence (PMID 19577614; Mus musculus): CACT is upregulated by PPARalpha and PPARdelta, probably by binding to a functional PPRE at position +45 to +57 relative to the transcription start site. The upregulation of CACT by PPARalpha and PPARdelta, which are both important for the regulation of fatty acid oxidation in tissues during fasting, may increase the import of acylcarnitine into the mitochondrial matrix during fasting.
- PPARD (Peroxisome proliferator-activated receptor delta) increases the expression of SLC25A20 by transcriptional regulation (indirect).
  Evidence (PMID 19577614; Mus musculus): CACT is upregulated by PPARalpha and PPARdelta, probably by binding to a functional PPRE at position +45 to +57 relative to the transcription start site. The upregulation of CACT by PPARalpha and PPARdelta, which are both important for the regulation of fatty acid oxidation in tissues during fasting, may increase the import of acylcarnitine into the mitochondrial matrix during fasting.